Pathway: LPS O-antigen biosynthesis
Organism: Salmonella muenchen

Class: Bacterial outer membrane biogenesis

Member: Phosphomannomutase, gene manB, UniProt Q00330, EC 5.4.2.8
  alpha-D-mannose 1-phosphate = D-mannose 6-phosphate [RHEA:11140]
  Cofactors: Mg(2+)
  Location: Cell membrane; Multi-pass membrane protein
Member: CDP-abequose synthase, gene rfbJ, UniProt Q00329, EC 1.1.1.341
  CDP-alpha-D-abequose + NADP(+) = CDP-4-dehydro-3,6-dideoxy-alpha-D-glucose + NADPH + H(+) [RHEA:34563]
Member: Mannose-1-phosphate guanylyltransferase, gene rfbM, UniProt Q00473, EC 2.7.7.13
  alpha-D-mannose 1-phosphate + GTP + H(+) = GDP-alpha-D-mannose + diphosphate [RHEA:15229]
Member: O-antigen polymerase, gene rfc, UniProt Q00474, EC 2.4.99.27
  n lipid-linked O-antigen repeat units = a lipid-linked O antigen + (n-1) polyisoprenyl diphosphate.
  Location: Cell inner membrane; Multi-pass membrane protein
  Evidence for the pathway: by similarity
